MNXR186947: reaction in the MetaNetX namespace

Reaction: terpendole J + Reduced flavin + O2 = terpendole C + Flavin + 2 H2O
Not balanced or not checked.
Compounds:
- terpendole J (MNXM1100327; chebi:66209), C32H43NO5, charge 0, SMILES CC(C)=CCOC(C)(C)[C@H]1O[C@H]2CC[C@@]3(C)[C@@](O)(CC[C@H]4CC5=C(NC6=C5C=CC=C6)[C@@]43C)[C@]23O[C@@H]3[C@@H]1O
- Reduced flavin (MNXM728242; seedM:cpd21035), C12H11N4O2*, charge 0, SMILES [*]N1C2=CC(C)=C(C)C=C2NC2C(=O)NC(=O)N=C21
- O2 (MNXM735438; chebi:15379), O2, charge 0, SMILES O=O
- terpendole C (MNXM1100328; chebi:144410), C32H41NO5, charge 0, SMILES CC(C)=C[C@H]1O[C@H]2[C@H]3O[C@@]34[C@H](CC[C@@]3(C)[C@@]4(O)CC[C@H]4CC5=C(NC6=C5C=CC=C6)[C@@]43C)O[C@@H]2C(C)(C)O1
- Flavin (MNXM729101; seedM:cpd11630), C12H9N4O2*, charge 0, SMILES [*]N1C2=CC(C)=C(C)C=C2N=C2C(=O)NC(=O)N=C21
- H2O (WATER; mnx:WATER), H2O, charge 0, SMILES [H]O[H]

The same reaction in each source database:
- ModelSEED rxn46572: O2 + Reduced flavin + terpendole J = 2 H2O + H+ + Flavin + terpendole C
